gluconic acid
Mus musculus, Comparative Toxicogenomics Database, MeSH C030691

Interactions in context:
- [APP protein mutant form co-treated with PSEN1 protein mutant form] results in decreased abundance of gluconic acid (PMID 39172838)
- PF-06840003 inhibits the reaction [[APP protein mutant form co-treated with PSEN1 protein mutant form] results in decreased abundance of gluconic acid] (PMID 39172838)
- gluconic acid promotes the reaction [SLC22A12 protein affects the transport of Uric Acid] (PMID 14747372)

Effects on cell and tissue processes:
- [Doxorubicin affects carbohydrate metabolic process] which results in increased abundance of gluconic acid, in Heart (PMID 36100043)
- [Diquat affects D-gluconate metabolic process] which results in decreased abundance of gluconic acid, in Kidney (PMID 36851058)
- Quercetin affects the reaction [[sodium arsenate affects metabolic process] which affects the abundance of gluconic acid], in Intestines (PMID 37797956)
- [sodium arsenate affects metabolic process] which affects the abundance of gluconic acid, in Intestines (PMID 37797956)
